# Dixanthogen
KEGG compound C19120
Also called: EXD

[Properties]
Formula: C6H10O2S4
Exact mass: 241.9564
Mol weight: 242.41

[Classification]
Pesticides > Obsolete pesticides > Herbicides > Others

[Comment]
Same as: D07366

[Cross-references]
CAS: 502-55-6
PubChem: 124489792
ChEBI: 82241
